ModelSEED biochemistry: EC 2.4.1 (part 1 of 14)

1594 reactions.

R04016 (rxn02820): UDP-galactose + Cerebroside <=> UDP + H+ + Digalactosylceramide. EC 2.4.1.-; KEGG R04016
dTDP-L-mycarose:erythronolide-B 3-O-alpha-mycarosyltransferase (rxn03819): H+ + dTDP + 3-O-Mycarosylerythronolide B <=> dTDP-beta-L-mycarose + Erythronolide B. EC 2.4.1.-, 2.4.1.328; dG'0 4.0 +/- 0.7 kcal/mol (eQuilibrator); KEGG R05530; MetaCyc RXN-12933; Rhea 41576, 41577, 41578, 41579; also called dTDP-D-mycarose glycosyltransferase; dTDP-L-mycarosyl: erythronolide B mycarosyltransferase
dTDP-L-mycarose:demethyllactenocin 4'-O-alpha-mycarosyltransferase (rxn04313): dTDP-L-mycarose + Demethyllactenocin <=> H+ + dTDP + Demethylmacrocin. EC 2.4.1.-; KEGG R06452
R06455 (rxn04316): dTDP-L-olivose + Oleandolide <=> H+ + dTDP + L-Olivosyl-oleandolide. EC 2.4.1.-; dG'0 -4.0 +/- 0.7 kcal/mol (eQuilibrator); KEGG R06455; MetaCyc RXN-12804; also called OleG2; oleandolide olivosyltransferase
R06457 (rxn04318): dTDP-D-desosamine + L-Oleandrosyl-oleandolide <=> H+ + dTDP + Romicil. EC 2.4.1.-; KEGG R06457; MetaCyc RXN-12803; also called L-oleandrosyl-oleandolide desosaminyltransferase; OleG1
R06484 (rxn04345): dTDP-L-oleandrose + Avermectin B2a aglycone <=> H+ + dTDP + Avermectin B2a monosaccharide. EC 2.4.1.-; dG'0 -4.0 +/- 0.7 kcal/mol (eQuilibrator); KEGG R06484
R06485 (rxn04346): dTDP-L-oleandrose + Avermectin B2a monosaccharide <=> H+ + dTDP + Avermectin B2a. EC 2.4.1.-; dG'0 -4.0 +/- 0.7 kcal/mol (eQuilibrator); KEGG R06485
R06486 (rxn04347): dTDP-L-oleandrose + Avermectin A2a aglycone <=> H+ + dTDP + Avermectin A2a monosaccharide. EC 2.4.1.-; dG'0 -4.0 +/- 0.7 kcal/mol (eQuilibrator); KEGG R06486
R06487 (rxn04348): dTDP-L-oleandrose + Avermectin A2a monosaccharide <=> H+ + dTDP + Avermectin A2a. EC 2.4.1.-; dG'0 -4.0 +/- 0.7 kcal/mol (eQuilibrator); KEGG R06487
R06488 (rxn04349): dTDP-L-oleandrose + Avermectin B1a aglycone <=> H+ + dTDP + Avermectin B1a monosaccharide. EC 2.4.1.-; dG'0 -4.0 +/- 0.7 kcal/mol (eQuilibrator); KEGG R06488
R06489 (rxn04350): dTDP-L-oleandrose + Avermectin B1a monosaccharide <=> H+ + dTDP + Avermectin B1a. EC 2.4.1.-; dG'0 -4.0 +/- 0.7 kcal/mol (eQuilibrator); KEGG R06489
R06490 (rxn04351): dTDP-L-oleandrose + Avermectin A1a aglycone <=> H+ + dTDP + Avermectin A1a monosaccharide. EC 2.4.1.-; dG'0 -4.0 +/- 0.7 kcal/mol (eQuilibrator); KEGG R06490
R06491 (rxn04352): dTDP-L-oleandrose + Avermectin A1a monosaccharide <=> H+ + dTDP + Avermectin A1a. EC 2.4.1.-; dG'0 -4.0 +/- 0.7 kcal/mol (eQuilibrator); KEGG R06491
R06492 (rxn04353): dTDP-L-oleandrose + Avermectin B2b aglycone <=> H+ + dTDP + Avermectin B2b monosaccharide. EC 2.4.1.-; dG'0 -4.0 +/- 0.7 kcal/mol (eQuilibrator); KEGG R06492
R06493 (rxn04354): dTDP-L-oleandrose + Avermectin B2b monosaccharide <=> H+ + dTDP + Avermectin B2b. EC 2.4.1.-; dG'0 -4.0 +/- 0.7 kcal/mol (eQuilibrator); KEGG R06493
R06494 (rxn04355): dTDP-L-oleandrose + Avermectin A2b aglycone <=> H+ + dTDP + Avermectin A2b monosaccharide. EC 2.4.1.-; dG'0 -4.0 +/- 0.7 kcal/mol (eQuilibrator); KEGG R06494
R06495 (rxn04356): dTDP-L-oleandrose + Avermectin A2b monosaccharide <=> H+ + dTDP + Avermectin A2b. EC 2.4.1.-; dG'0 -4.0 +/- 0.7 kcal/mol (eQuilibrator); KEGG R06495
R06496 (rxn04357): dTDP-L-oleandrose + Avermectin B1b aglycone <=> H+ + dTDP + Avermectin B1b monosaccharide. EC 2.4.1.-; dG'0 -4.0 +/- 0.7 kcal/mol (eQuilibrator); KEGG R06496
R06497 (rxn04358): dTDP-L-oleandrose + Avermectin B1b monosaccharide <=> H+ + dTDP + Avermectin B1b. EC 2.4.1.-; dG'0 -4.0 +/- 0.7 kcal/mol (eQuilibrator); KEGG R06497
R06498 (rxn04359): dTDP-L-oleandrose + Avermectin A1b aglycone <=> H+ + dTDP + Avermectin A1b monosaccharide. EC 2.4.1.-; dG'0 -4.0 +/- 0.7 kcal/mol (eQuilibrator); KEGG R06498
R06499 (rxn04360): dTDP-L-oleandrose + Avermectin A1b monosaccharide <=> H+ + dTDP + Avermectin A1b. EC 2.4.1.-; dG'0 -4.0 +/- 0.7 kcal/mol (eQuilibrator); KEGG R06499
rxn04401 (rxn04401): Cyanidin 3-O-glucoside => Cyanin. EC 2.4.1.-; not balanced as written (MI:C:6/H:10/O:5)
R06547 (rxn04402): Cyanidin 3-O-(6-O-p-coumaroyl)glucoside => Shisonin. EC 2.4.1.-; KEGG R06547; not balanced as written (MI:C:6/H:10/O:5)
R06670 (rxn04505): Phenanthroviridone aglycon <=> Jadomycin B. EC 2.4.1.-; KEGG R06670; also called alpha-L-digitoxosyltransferase; not balanced as written (MI:C:10/H:19/O:3/R:-1)
dTDP-beta-L-daunosamine:epsilon-rhodomycinone beta-L-daunosaminyltransferase (rxn04516): epsilon-Rhodomycinone + dTDP-beta-L-daunosamine <=> H+ + dTDP + Rhodomycin D. EC 2.4.1.-; dG'0 -4.7 +/- 0.7 kcal/mol (eQuilibrator); KEGG R06684; MetaCyc RXN-14825; Rhea 45760, 45761, 45762, 45763
dTDP-D-oliose:premithramycin-A1 D-oliosyltransferase (rxn04549): Premithramycin A1 + dTDP-beta-D-oliose <=> H+ + dTDP + Premithramycin A2'. EC 2.4.1.-; dG'0 -4.0 +/- 0.7 kcal/mol (eQuilibrator); KEGG R06717; MetaCyc RXN-13376; also called premithramycin A1:dTDP-D-oliose D-oliosyltransferase
R06718 (rxn04550): Premithramycin A2' + dTDP-beta-D-mycarose <=> H+ + dTDP + Premithramycin A3. EC 2.4.1.-; dG'0 -4.0 +/- 0.7 kcal/mol (eQuilibrator); KEGG R06718; MetaCyc RXN-13377; also called premithramycin A2:dTDP-D-mycarose D-mycarosyltransferase
R06802 (rxn04617): UDP-L-rhamnose + Pelargonidin 3-glucoside <=> UDP + H+ + Pelargonidin 3-O-rutinoside. EC 2.4.1.-; dG'0 -3.6 +/- 0.5 kcal/mol (eQuilibrator); KEGG R06802; MetaCyc RXN-7830
R06818 (rxn04633): UDP-L-rhamnose + Cyanidin 3-O-glucoside <=> UDP + H+ + Cyanidin 3-O-rutinoside. EC 2.4.1.-; dG'0 -3.6 +/- 0.5 kcal/mol (eQuilibrator); KEGG R06818; MetaCyc RXN-15355, RXN-5062
UDP-galactose:galactan beta-1,4-D-galactosyltransferase (rxn05852): UDP => UDP-galactose. EC 2.4.1.-, 2.4.1.205; dG'0 -59.0 +/- 1.6 kcal/mol (dGPredictor); KEGG R00506; MetaCyc 2.4.1.205-RXN; also called 1,6-D-galactosyltransferase; UDP-alpha-D-galactose:galactan beta-1,4-D-galactosyltransferase; UDP-galactose:galactogen 6-beta-D-galactosyltransferase; UDP-galactose:galactogen beta-1,6-D-galactosyltransferase; not balanced as written (MI:C:-6/H:-11/O:-5|CI:-1)
GDPmannose:mannan 1,4-beta-D-mannosyltransferase (rxn05907): GDP => GDP-mannose. EC 2.4.1.-, 2.4.1.32; dG'0 -59.7 +/- 1.8 kcal/mol (dGPredictor); KEGG R00890; also called mannan synthase activity; not balanced as written (MI:C:-6/H:-11/O:-5|CI:-1)
UDPglucose:lipopolysaccharide glucosyltransferase (rxn06065): UDP-glucose + LPS <=> UDP + D-Glucosyllipopolysaccharide. EC 2.4.1.-, 2.4.1.58; KEGG R01994; not balanced as written (CPDFORMERROR)
GDPmannose:chitobiosyldiphosphodolichol alpha-D-mannosyltransferase (rxn06656): GDP-mannose + Chitobiosyldiphosphodolichol <=> GDP + H+ + alpha-D-Mannosylchitobiosyldiphosphodolichol. EC 2.4.1.-; KEGG R04331
R04377 (rxn06671): UDP-glucose + Glcbeta1->3acyl2Gro <=> UDP + H+ + Diglucosyl-diacylglycerol. EC 2.4.1.-, 2.4.1.315; KEGG R04377; MetaCyc RXN-15117; Rhea 39031, 39032, 39033, 39034; also called Diglucosyl diacylglycerol synthase
R06546 (rxn07113): UDP-glucose + Cyanidin 3-O-glucoside => UDP + H+ + Cyanin. EC 2.4.1.-, 2.4.1.298; dG'0 -18.3 +/- 0.5 kcal/mol (eQuilibrator); KEGG R06546; also called UDP-alpha-D-glucose:cyanidin-3-O-beta-D-glucoside 5-O-glucosyltransferase
UDP-sulfoquinovose:diacylglycerol alpha-D-sulfoquinovosyltransferase (rxn07172): UDP-6-sulfoquinovose + 1,2-Diacyl-sn-glycerol <=> UDP + H+ + SQDG. EC 2.4.1.-; KEGG R06867; also called UDP-sulfoquinovose:DAG sulfoquinovosyltransferase (sulfolipid synthase) (SQD2)
4,4'-diaponeurosporenoate glucosyltransferase (rxn07470): 4,4'-Diaponeurosporenic acid => Glycosyl-4,4'-diaponeurosporenoate. EC 2.4.1.-; KEGG R07655; not balanced as written (MI:C:6/H:11/O:5|CI:1)
R07874 (rxn07664): UDP-glucose + Pelargonidin 3-glucoside => UDP + H+ + Pelargonin. EC 2.4.1.-; dG'0 -18.3 +/- 0.5 kcal/mol (eQuilibrator); KEGG R07874; also called UDP-alpha-D-glucose:pelargonidin-3-O-beta-D-glucoside 5-O-glucosyltransferase
R07875 (rxn07665): UDP-glucose + Pelargonidin 3-O-(6-caffeoyl-beta-D-glucoside) => UDP + H+ + Bisdemalonylsalvianin. EC 2.4.1.-; KEGG R07875
R07877 (rxn07667): UDP-glucose + Pelargonidin 3-glucoside <=> UDP + H+ + Pelargonidin 3-O-sophoroside. EC 2.4.1.-, 2.4.1.297; dG'0 -1.4 +/- 0.6 kcal/mol (eQuilibrator); KEGG R07877; MetaCyc RXN-8177; also called UDP-alpha-D-glucose:pelargonidin-3-O-glucoside 2''-O-glucosyltransferase
R07878 (rxn07668): UDP-glucose + Cyanidin 3-O-glucoside <=> UDP + H+ + Cyanidin 3-O-sophoroside. EC 2.4.1.-; dG'0 -1.4 +/- 0.6 kcal/mol (eQuilibrator); KEGG R07878; MetaCyc RXN-8176; also called UDP-alpha-D-glucose:cyanidin 3-O-glucoside 2''-O-glucosyltransferase
R07879 (rxn07669): UDP-glucose + Mirtillin <=> UDP + H+ + Delphinidin 3-O-sophoroside. EC 2.4.1.-; dG'0 -1.4 +/- 0.6 kcal/mol (eQuilibrator); KEGG R07879; MetaCyc RXN-8178; also called UDP-alpha-D-glucose:delphinidin-3-O-glucoside 2''-O-glucosyltransferase
R07903 (rxn07693): UDP-L-rhamnose + Mirtillin <=> UDP + H+ + Tulipanin. EC 2.4.1.-; dG'0 -3.6 +/- 0.5 kcal/mol (eQuilibrator); KEGG R07903
R07908 (rxn07698): IdB 1027 => Cyanidin 5-O-glucoside. EC 2.4.1.-; KEGG R07908; not balanced as written (MI:C:6/H:10/O:5)
R07909 (rxn07699): Cyanidin 5-O-glucoside => Cyanin. EC 2.4.1.-; KEGG R07909; not balanced as written (MI:C:6/H:11/O:5|CI:1)
R07911 (rxn07701): UDP-glucose + Mirtillin => UDP + H+ + Delphin. EC 2.4.1.-; dG'0 -18.2 +/- 0.5 kcal/mol (eQuilibrator); KEGG R07911; MetaCyc RXN-8228; also called UDP-alpha-D-glucose:delphinidin-3-O-beta-D-glucoside 5-O-glucosyltransferase; delphinidin 3-O-glucoside 5-O-glucosyltransferase
R07932 (rxn07722): UDPglucuronate + Cyanidin-3-(6'-malonylglucoside) <=> UDP + H+ + Cyanidin-3-O-(6''-O-malonyl-2''-O-glucuronyl)glucoside. EC 2.4.1.-; dG'0 -1.4 +/- 0.6 kcal/mol (eQuilibrator); KEGG R07932; also called UDP-alpha-D-glucuronate:cyanidin-3-O-(6-O-malonyl-beta-D-glucoside) 2-O-beta-D-glucuronosyltransferase
R08013 (rxn07803): UDP-glucose + Isosalipurpol => UDP + H+ + Phlorizin chalcone. EC 2.4.1.-; dG'0 -18.4 +/- 0.5 kcal/mol (eQuilibrator); KEGG R08013; MetaCyc RXN-8283
R08075 (rxn07864): UDP-glucose + Zeatin <=> UDP + H+ + trans-Zeatin-7-beta-D-glucoside. EC 2.4.1.-; dG'0 -1.4 +/- 0.6 kcal/mol (eQuilibrator); KEGG R08075
R08076 (rxn07865): UDP-glucose + Dihydrozeatin <=> UDP + H+ + Dihydrozeatin-O-glucoside. EC 2.4.1.-; dG'0 -3.0 +/- 0.6 kcal/mol (eQuilibrator); KEGG R08076; MetaCyc RXN-4726
FUC4NACTRANS-RXN.c (rxn08023): dTDP-4-acetamido-4,6-dideoxy-D-galactose + Undecaprenyl-diphospho-N-acetylglucosamine-N-acetylmannosaminuronate <=> H+ + dTDP + Undecaprenyl-diphospho N-acetylglucosamine-N-acetylmannosaminuronate-N-acetamido-4,6-dideoxy-D-galactose. EC 2.4.1.-, 2.4.1.325; dG'0 -4.0 +/- 0.7 kcal/mol (eQuilibrator); MetaCyc FUC4NACTRANS-RXN; BiGG AADDGT; also called dTDP-N-4-acetamido-4,6-dideoxy-D-galactose transferase
UDP-glucose:4-hydroxyphenylethanol 1-O-beta-D-glucosyltransferase (rxn11646): UDP-glucose + Tyrosol <=> UDP + H+ + Salidroside. EC 2.4.1.-; dG'0 -3.0 +/- 0.6 kcal/mol (eQuilibrator); KEGG R05083; MetaCyc RXN-12370
GDP-D-mannose:alpha-L-rhamnosyl-(1->3)-alpha-D-galactosyl-diphosphoundecaprenol D-mannosyltransferase (rxn13955): GDP-mannose + alpha-L-Rhamnosyl-(1->3)-alpha-D-galactosyl-diphosphoundecaprenol <=> GDP + H+ + D-Mannosyl-L-rhamnosyl-D-galactose-1-diphospholipid. EC 2.4.1.-; KEGG R08858; MetaCyc RXN-21843; Rhea 66956, 66957, 66958, 66959
UDP-glucose:betanidin 6-O-beta-D-glucosyltransferase (rxn13960): UDP-glucose + Betanidin => UDP + H+ + Gomphrenin-I. EC 2.4.1.-; dG'0 -18.3 +/- 0.5 kcal/mol (eQuilibrator); KEGG R08830; MetaCyc RXN-8480
UDP-glucose:curcumin glucosyltransferase (rxn13967): UDP-glucose + Curcumin => UDP + H+ + Curcumin monoglucoside. EC 2.4.1.-; dG'0 -18.4 +/- 0.5 kcal/mol (eQuilibrator); KEGG R08813; MetaCyc RXN-7062
UDP-glucuronate:betanin beta-D-glucuronosyltransferase (rxn13970): UDPglucuronate + Betanin <=> UDP + H+ + Amaranthin. EC 2.4.1.-; dG'0 -1.0 +/- 0.6 kcal/mol (eQuilibrator); KEGG R08824
dTDP-D-olivose:premithramycinone D-olivosyltransferase (rxn13989): dTDP-D-olivose + Premithramycinone <=> H+ + dTDP + Premithramycin A1. EC 2.4.1.-; KEGG R06716; MetaCyc RXN-13375; also called premithracinone:dTDP-D-olivose D-olivosyltransferase
dTDP-D-olivose:compound-100-1 O-beta-D-olivosyltransferase (rxn14030): dTDP-D-olivose + 100-1 <=> H+ + dTDP + Urdamycin B. EC 2.4.1.-; dG'0 -4.0 +/- 0.7 kcal/mol (eQuilibrator); KEGG R06660
UDP-glucose:betanidin 5-O-beta-D-glucosyltransferase (rxn14075): UDP-glucose + Betanidin => UDP + H+ + Betanin. EC 2.4.1.-; dG'0 -18.4 +/- 0.5 kcal/mol (eQuilibrator); KEGG R08822; MetaCyc RXN-8479
UDP-glucose:curcumin-monoglucoside glucosyltransferase (rxn14103): UDP-glucose + Curcumin monoglucoside => UDP + H+ + Curcumin diglucoside. EC 2.4.1.-; dG'0 -18.4 +/- 0.5 kcal/mol (eQuilibrator); KEGG R08814; MetaCyc RXN-7063
dTDP-L-rhamnose:alpha-D-galactosyl-diphosphoundecaprenol L-rhamnosyltransferase (rxn14115): dTDP-rhamnose + alpha-D-Galactosyl-diphosphoundecaprenol <=> H+ + dTDP + alpha-L-Rhamnosyl-(1->3)-alpha-D-galactosyl-diphosphoundecaprenol. EC 2.4.1.-; dG'0 -4.0 +/- 0.7 kcal/mol (eQuilibrator); KEGG R08857; MetaCyc RXN-21844; Rhea 66952, 66953, 66954, 66955; also called dTDP-L-rhamnose:alpha-D-galactosyl-diphosphoundecaprenolL-rhamnosyltransferase
UDP-glucuronate:cyclo-DOPA-5-O-glucoside 2'-O-beta-D-glucuronosyltransferase (rxn14206): UDPglucuronate + cyclo-Dopa 5-O-glucoside <=> UDP + H+ + cyclo-Dopa-glucuronylglucoside. EC 2.4.1.-; dG'0 -0.9 +/- 0.6 kcal/mol (eQuilibrator); KEGG R08817; MetaCyc RXN-8484; also called UDP-glucuronate:cyclo-DOPA-5-O-glucoside2'-O-beta-D-glucuronosyltransferase
UDP-glucose:2,3-dihydro-5,6-dihydroxyindole-2-carboxylate 5-O-beta-D-glucosyltransferase (rxn14249): UDP-glucose + Leucodopachrome => UDP + H+ + cyclo-Dopa 5-O-glucoside. EC 2.4.1.-; dG'0 -18.4 +/- 0.5 kcal/mol (eQuilibrator); KEGG R08816; MetaCyc RXN-8481; also called UDP-glucose:2,3-dihydro-5,6-dihydroxyindole-2-carboxylate5-O-beta-D-glucosyltransferase
dTDP-D-olivose:urdamycin-G D-olivosyltransferase (rxn14253): dTDP-D-olivose + Urdamycin G <=> H+ + dTDP + Urdamycin A. EC 2.4.1.-; dG'0 -4.0 +/- 0.7 kcal/mol (eQuilibrator); KEGG R06668
R00887 (rxn15089): GDP-mannose <=> GDP + Mannan. EC 2.4.1.-; KEGG R00887; not balanced as written (MI:C:12/H:21/O:11|CI:-1)
UDP-N-acetyl-D-glucosamine:2-deoxystreptamine N-acetyl-D-glucosaminyltransferase (rxn15848): UDP-N-acetylglucosamine + 2-Deoxystreptamine <=> UDP + H+ + 2'-N-Acetylparomamine. EC 2.4.1.-, 2.4.1.283; KEGG R08894; MetaCyc RXN-13122; Rhea 33947, 33948, 33949, 33950; also called 2-deoxystreptamine N-acetyl-D-glucosaminyltransferase; UDP-N-acetyl-alpha-D-glucosamine:2-deoxystreptamine N-acetyl-D-glucosaminyltransferase
UDP-N-acetyl-D-glucosamine:ribostamycin N-acetyl-D-glucosaminyltransferase (rxn15854): UDP-N-acetylglucosamine + Vistamycin <=> UDP + H+ + 2'''-N-Acetyl-6'''-deamino-6'''-hydroxyneomycin C. EC 2.4.1.-, 2.4.1.285; KEGG R08900; MetaCyc RXN-13176; Rhea 33951, 33952, 33953, 33954; also called R_UDP_N_acetyl_D_glucosamine_ribostamycin_N_acetyl_D_glucosaminyltransferase; UDP-GlcNAc:ribostamycin N-acetylglucosaminyltransferase; UDP-N-acetyl-alpha-D-glucosamine:ribostamycin N-acetyl-D-glucosaminyltransferase
dTDP-L-rhodosamine:aklavinone L-rhodosaminyltransferase (rxn16172): Aklavinone + dTDP-L-rhodosamine <=> H+ + dTDP + Aclacinomycin T. EC 2.4.1.-, 2.4.1.326; dG'0 -4.8 +/- 0.7 kcal/mol (eQuilibrator); KEGG R09331; MetaCyc RXN-14853; Rhea 41564, 41565, 41566, 41567
dTDP-L-2-deoxyfucose:aclacinomycin-T L-2-deoxyfucosyltransferase (rxn16173): Aclacinomycin T + dTDP-L-2-deoxyfucose <=> H+ + dTDP + Aclacinomycin S. EC 2.4.1.-, 2.4.1.327; dG'0 -4.0 +/- 0.7 kcal/mol (eQuilibrator); KEGG R09332; MetaCyc RXN-14852; Rhea 41568, 41569, 41570, 41571
dTDP-D-olivose:UWM6 9-C-beta-D-olivosyltransferase (rxn16186): dTDP-D-olivose + UWM6 => H+ + dTDP + C1'-C9-Glycosylated UWM6. EC 2.4.1.-; KEGG R09345
dTDP-D-olivose:premithramycin-A3 D-olivosyltransferase (rxn16192): dTDP-D-olivose + Premithramycin A3 => H+ + dTDP + 3A-Deolivosylpremithramycin B. EC 2.4.1.-; dG'0 -21.0 +/- 0.7 kcal/mol (eQuilibrator); KEGG R09351; MetaCyc RXN-13380; also called premithramycin A3:dTDP-D-olivose D-olivosyltransferase
dTDP-D-olivose:3A-deolivosylpremithramycin-B D-olivosyltransferase (rxn16193): dTDP-D-olivose + 3A-Deolivosylpremithramycin B <=> H+ + dTDP + Premithramycin B. EC 2.4.1.-; dG'0 -4.0 +/- 0.7 kcal/mol (eQuilibrator); KEGG R09352; MetaCyc RXN-13381; also called 3A-deolivosylpremithramycin B:dTDP-D-olivose D-olivosyltransferase
UDP-L-rhamnose:kaempferol 3-O-rhamnosyltransferase (rxn16643): UDP-L-rhamnose + Kaempferol <=> UDP + H+ + Afzelin. EC 2.4.1.-; dG'0 -19.1 +/- 0.4 kcal/mol (eQuilibrator); KEGG R09802; Rhea 61164, 61165, 61166, 61167
UDP-L-rhamnose:quercetin 3-O-rhamnosyltransferase (rxn16644): Quercetin + UDP-L-rhamnose => UDP + 2 H+ + Quercitrin. EC 2.4.1.-; KEGG R09803; Rhea 61160, 61161, 61162, 61163
UDP-glucose:quercitrin 7-O-glucosyltransferase (rxn16645): UDP-glucose + Quercitrin <=> UDP + Quercetin 3-O-rhamnoside 7-O-glucoside. EC 2.4.1.-; KEGG R09804
UDP-glucose:N-demethylansamitocin-P-3 beta-D-glucosyltransferase (rxn16698): UDP-glucose + N-Demethylansamitocin P-3 <=> UDP + H+ + Ansamitocinoside P-3. EC 2.4.1.-; KEGG R09857
RXN-10690.c (rxn21045): 12-Hydroxyjasmonates + UDP-GLUCOSE <=> UDP + H+ + Tuberonic acid glucoside. EC 2.4.1.-; dG'0 -3.6 +/- 0.5 kcal/mol (eQuilibrator); MetaCyc RXN-10690
RXN-11070.c (rxn21371): dTDP-rhamnose + GlcNAc-PP-C50 <=> H+ + dTDP + Rha-GlcNAc-P-P-C50. EC 2.4.1.-, 2.4.1.289; dG'0 -4.0 +/- 0.7 kcal/mol (eQuilibrator); MetaCyc RXN-11070; Rhea 34487, 34488, 34489, 34490
RXN-11072.c (rxn21373): UDP-D-galacto-1,4-furanose + Rha-GlcNAc-P-P-C50 <=> UDP + H+ + beta-D-Galf-Rha-GlcNAc-P-P-C50. EC 2.4.1.-; dG'0 -2.1 +/- 0.5 kcal/mol (eQuilibrator); MetaCyc RXN-11072; Rhea 34383, 34384, 34385, 34386
RXN-11075.c (rxn21375): UDP-D-galacto-1,4-furanose + beta-D-Galf-Rha-GlcNAc-P-P-C50 <=> UDP + H+ + beta-D-Galf-(1->5)-beta-D-Galf-Rha-GlcNAc-P-P-C50. EC 2.4.1.-; dG'0 -2.6 +/- 0.5 kcal/mol (eQuilibrator); MetaCyc RXN-11075; Rhea 34387, 34388, 34389, 34390; also called rhamnopyranosyl-N-acetylglucosaminyl-diphospho-decaprenol beta-1,3/1,4-galactofuranosyltransferase
RXN-11077.c (rxn21376): UDP + 1-6-Galactofuran => UDP-D-galacto-1,4-furanose + 1-5-Galactofuran. EC 2.4.1.-; MetaCyc RXN-11077; not balanced as written (MI:C:-12/H:-21/O:-10|CI:-1)
RXN-11089.c (rxn21392): UDP-D-galacto-1,4-furanose + 1-6-Galactofuran <=> UDP + H+ + 1-5-Galactofuran. EC 2.4.1.-; dG'0 -2.6 +/- 0.5 kcal/mol (eQuilibrator); MetaCyc RXN-11089
RXN-11655.c (rxn22022): Indolebutyric acid + UDP-GLUCOSE <=> UDP + IBA-Glc. EC 2.4.1.-; dG'0 2.0 +/- 0.6 kcal/mol (eQuilibrator); MetaCyc RXN-11655
RXN-11658.c (rxn22026): SALC + UDP-GLUCOSE => UDP + H+ + 2-O-beta-glucopyranosylsalicylic acid. EC 2.4.1.-; dG'0 -19.1 +/- 0.4 kcal/mol (eQuilibrator); MetaCyc RXN-11658
RXN-11659.c (rxn22028): SALC + UDP-GLUCOSE <=> UDP + 2-hydroxybenzoic acid glucose ester. EC 2.4.1.-; dG'0 2.0 +/- 0.6 kcal/mol (eQuilibrator); MetaCyc RXN-11659
RXN-11660.c (rxn22030): Benzoate + UDP-GLUCOSE <=> UDP + benzenecarboxylic acid beta-D-glucose ester. EC 2.4.1.-; dG'0 2.0 +/- 0.6 kcal/mol (eQuilibrator); MetaCyc RXN-11660
RXN-11705.c (rxn22062): Gentisate + UDP-GLUCOSE => UDP + H+ + 2,5-dihydroxybenzoate 5-O-beta-D-glucoside. EC 2.4.1.-; dG'0 -19.1 +/- 0.4 kcal/mol (eQuilibrator); MetaCyc RXN-11705
3-hydroxyacyl-CoA-acyl carrier protein transferase (rxn22134): CoA + (R)-3-Hydroxyacyl-[acyl-carrier protein] <=> ACP + D-3-HYDROXYACYL-COA. EC 2.4.1.-; MetaCyc RXN-11785; not balanced as written (MI:R:1|CI:-1)
alpha-D-glucopyranosyl-diphosphoundecaprenol glucosyltransferase (rxn22140): alpha-D-glucopyranosyl-diphosphoundecaprenol + UDP-GLUCOSE <=> UDP + H+ + D-Glc-beta-(1,4)-Glc-alpha-1-diphosphoundecaprenol. EC 2.4.1.-; dG'0 -2.1 +/- 0.5 kcal/mol (eQuilibrator); MetaCyc RXN-11792
(R)-3-hydroxydecanoyl-CoA synthase (rxn22146): CoA + (R)-3-Hydroxydecanoyl-[acyl-carrier protein] <=> ACP + (R)-3-hydroxydecanoyl-CoA. EC 2.4.1.-; MetaCyc RXN-11797
RXN-11853.c (rxn22192): Anthranilate + UDP-GLUCOSE <=> UDP + 1-O-beta-D-Glucopyranosyl anthranilate. EC 2.4.1.-; dG'0 2.0 +/- 0.6 kcal/mol (eQuilibrator); MetaCyc RXN-11853
RXN-12038.c (rxn22339): 3-Phosphoglycerate + GDP-glucose <=> GDP + H+ + 2-O-(alpha-D-Glucopyranosyl)-3-phospho-D-glycerate. EC 2.4.1.-, 2.4.1.266; MetaCyc RXN-12038; also called GDP-glucose glycosyl-3-phosphoglycerater synthase
RXN-12041.c (rxn22342): 3-Phosphoglycerate + UDP-GLUCOSE <=> UDP + H+ + 2-O-(alpha-D-Glucopyranosyl)-3-phospho-D-glycerate. EC 2.4.1.-; dG'0 -3.9 +/- 0.6 kcal/mol (eQuilibrator); MetaCyc RXN-12041
lactotriosylceramide beta-1,4-galactosyltransferase (rxn22636): UDP-galactose + Ceramidetrihexoside <=> UDP + H+ + Lactotetraosylceramides. EC 2.4.1.-; MetaCyc RXN-12229
oleandomycin glucosyltranferase (rxn23249): UDP-glucose + Romicil <=> UDP + H+ + glucosyl-oleandomycin. EC 2.4.1.-; dG'0 -1.4 +/- 0.6 kcal/mol (eQuilibrator); MetaCyc RXN-12919
3-O-alpha-D-glucosyl-L-rhamnose phosphorylase (rxn23363): Phosphate + 3-O-alpha-D-glucopyranosyl-L-rhamnopyranose <=> L-Rhamnose + beta-D-Glucose 1-phosphate. EC 2.4.1.-, 2.4.1.282; dG'0 2.8 +/- 0.5 kcal/mol (eQuilibrator); KEGG R10098; MetaCyc RXN-13075; Rhea 34207, 34208, 34209, 34210; also called 3-O-alpha-D-glucopyranosyl-L-rhamnopyranose:phosphate beta-D-glucosyltransferase
2-deoxystreptamine glucosyltransferase (rxn23402): UDP-glucose + 2-Deoxystreptamine <=> UDP + H+ + 2'-deamino-2'-hydroxyparomamine. EC 2.4.1.-, 2.4.1.284; dG'0 -1.5 +/- 0.6 kcal/mol (eQuilibrator); KEGG R10096; MetaCyc RXN-13121; Rhea 34063, 34064, 34065, 34066; also called UDP-alpha-D-glucose:2-deoxystreptamine 4-O-alpha-D-glucosyltransferase
2'-deamino-2'-hydroxyparomamine kanosaminyltransferase (rxn23403): UDP-kanosamine + 2'-deamino-2'-hydroxyparomamine <=> UDP + H+ + kanamycin X. EC 2.4.1.-, 2.4.1.301; dG'0 -3.5 +/- 0.5 kcal/mol (eQuilibrator); KEGG R10427; MetaCyc RXN-13124; Rhea 35791, 35792, 35793, 35794; also called UDP-alpha-D-kanosamine:2'-deamino-2'-hydroxyparomamine 1-alpha-D-kanosaminyltransferase
2'-deamino-2'-hydroxyneamine kanosaminyltransferase (rxn23404): UDP-kanosamine + 2'-deamino-2'-hydroxyneamine <=> UDP + H+ + Kanamycin A. EC 2.4.1.-, 2.4.1.301; dG'0 -3.9 +/- 0.5 kcal/mol (eQuilibrator); KEGG R10424; MetaCyc RXN-13125; Rhea 35795, 35796, 35797, 35798; also called UDP-alpha-D-kanosamine:2'-deamino-2'-hydroxyneamine 1-alpha-D-kanosaminyltransferase
paromamine kanosaminyltransferase (rxn23418): Paromamine + UDP-kanosamine <=> UDP + H+ + Kanamycin C. EC 2.4.1.-; dG'0 -3.9 +/- 0.5 kcal/mol (eQuilibrator); KEGG R10426; MetaCyc RXN-13145; Rhea 35787, 35788, 35789, 35790; also called UDP-alpha-D-kanosamine:paromamine 1-alpha-D-kanosaminyltransferase
neamine kanosaminyltransferase (rxn23420): Neamine + UDP-kanosamine <=> UDP + H+ + Bekanamycin. EC 2.4.1.-; dG'0 -4.3 +/- 0.5 kcal/mol (eQuilibrator); KEGG R10425; MetaCyc RXN-13147; Rhea 35783, 35784, 35785, 35786; also called UDP-alpha-D-kanosamine:neamine 1-alpha-D-kanosaminyltransferase
2'-deamino-2'-hydroxyneamine glucosyltransferase (rxn23421): UDP-glucose + 2'-deamino-2'-hydroxyneamine <=> UDP + H+ + kanamycin D. EC 2.4.1.-; dG'0 -1.4 +/- 0.6 kcal/mol (eQuilibrator); MetaCyc RXN-13148; Rhea 35919, 35920, 35921, 35922
neamine glucosyltransferase (rxn23422): UDP-glucose + Neamine <=> UDP + H+ + 3''-deamino-3''-hydroxykanamycin B. EC 2.4.1.-; dG'0 -1.4 +/- 0.6 kcal/mol (eQuilibrator); MetaCyc RXN-13149; Rhea 35923, 35924, 35925, 35926
paromamine glucosyltransferase (rxn23433): Paromamine + UDP-GLUCOSE <=> UDP + H+ + 6-O-Glc-paromamine. EC 2.4.1.-; dG'0 -2.1 +/- 0.5 kcal/mol (eQuilibrator); MetaCyc RXN-13164
UDP-GlcNAc:ribosylparomamine N-acetylglucosaminyltransferase (rxn23468): UDP-N-acetylglucosamine + Ribosylparomamine <=> UDP + H+ + 2'''-acetyl-6'''-hydroxyparomomycin. EC 2.4.1.-; MetaCyc RXN-13209
N-acetylgalactosaminyl-alpha1,3-N,N'-diacetylbacillosaminyl-alpha1-diphospho-undecaprenol synthase (rxn23524): UDP-N-acetyl-D-galactosamine + N,N'-diacetylbacillosaminyl-alpha1-diphospho-di-trans,octa-cis-undecaprenol <=> UDP + H+ + N-acetylgalactosaminyl-alpha1,3-N,N'-diacetylbacillosaminyl-alpha1-diphospho-di-trans,octa-cis-undecaprenol. EC 2.4.1.-, 2.4.1.290; dG'0 -1.5 +/- 0.5 kcal/mol (eQuilibrator); KEGG R10188; MetaCyc RXN-13274; also called UDP-N-acetyl-alpha-D-galactosamine:N,N'-diacetyl-alpha-D-bacillosaminyl-diphospho-tritrans,heptacis-undecaprenol 3-alpha-N-acetyl-D-galactosaminyltransferase
(N-acetylgalactosaminyl)2-N,N'-diacetylbacillosaminyl-diphospho-undecaprenol synthase (rxn23525): UDP-N-acetyl-D-galactosamine + N-acetylgalactosaminyl-alpha1,3-N,N'-diacetylbacillosaminyl-alpha1-diphospho-di-trans,octa-cis-undecaprenol <=> UDP + H+ + (N-acetylgalactosaminyl)2-N,N'-diacetylbacillosaminyl-diphospho-di-trans,octa-cis-undecaprenol. EC 2.4.1.-; dG'0 -1.5 +/- 0.5 kcal/mol (eQuilibrator); MetaCyc RXN-13275
(N-acetylgalactosaminyl)5-N,N'-diacetylbacillosaminyl-diphospho-undecaprenol synthase (rxn23526): 3 UDP-N-acetyl-D-galactosamine + (N-acetylgalactosaminyl)2-N,N'-diacetylbacillosaminyl-diphospho-di-trans,octa-cis-undecaprenol <=> 3 UDP + 3 H+ + (N-acetylgalactosaminyl)5-N,N'-diacetylbacillosaminyl-diphospho-di-trans,octa-cis-undecaprenol. EC 2.4.1.-; MetaCyc RXN-13276
(N-acetylgalactosaminyl)2-(glucosaminyl)N-acetylgalactosaminyl-(N-acetylgalactosaminyl)2- N,N'-diacetylbacillosaminyl-diphospho-undecaprenol synthase (rxn23527): UDP-glucose + (N-acetylgalactosaminyl)5-N,N'-diacetylbacillosaminyl-diphospho-di-trans,octa-cis-undecaprenol <=> UDP + H+ + (N-acetylgalactosaminyl)2-(glucosaminyl)N-acetylgalactosaminyl-(N-acetylgalactosaminyl)2- N,N'-diacetylbacillosaminyl-diphospho-di-trans,octa-cis-undecaprenol. EC 2.4.1.-, 2.4.1.293; dG'0 -1.4 +/- 0.6 kcal/mol (eQuilibrator); MetaCyc RXN-13277
oligosaccharide transferase to N-glycosylate proteins (rxn23537): (N-acetylgalactosaminyl)2-(glucosaminyl)N-acetylgalactosaminyl-(N-acetylgalactosaminyl)2- N,N'-diacetylbacillosaminyl-diphospho-di-trans,octa-cis-undecaprenol + Protein-L-Asparagine <=> H+ + Bactoprenyl diphosphate + Protein-heptasaccharide-L-asn. EC 2.4.1.-; MetaCyc RXN-13280; also called a [protein]-N4-heptasaccharide-L-asparagine synthase
galactosaminyl-alpha1,3-N,N'-diacetylbacillosaminyl-alpha1-diphospho-di-trans,octa-cis-undecaprenol synthase (rxn23573): UDP-galactose + N,N'-diacetylbacillosaminyl-alpha1-diphospho-di-trans,octa-cis-undecaprenol <=> UDP + H+ + galactosaminyl-alpha1,3-N,N'-diacetylbacillosaminyl-alpha1-diphospho-di-trans,octa-cis-undecaprenol. EC 2.4.1.-; dG'0 0.4 +/- 0.7 kcal/mol (eQuilibrator); MetaCyc RXN-13314
(galactosaminyl)2-N,N'-diacetylbacillosaminyl-alpha1-diphospho-di-trans,octa-cis-undecaprenol synthase (rxn23574): UDP-galactose + galactosaminyl-alpha1,3-N,N'-diacetylbacillosaminyl-alpha1-diphospho-di-trans,octa-cis-undecaprenol <=> UDP + H+ + (galactosaminyl)2-N,N'-diacetylbacillosaminyl-alpha1-diphospho-di-trans,octa-cis-undecaprenol. EC 2.4.1.-; dG'0 -0.9 +/- 0.6 kcal/mol (eQuilibrator); MetaCyc RXN-13315
glucosaminyl-alpha1,3-N,N'-diacetylbacillosaminyl-alpha1-diphospho-di-trans,octa-cis-undecaprenol synthase (rxn23575): UDP-glucose + N,N'-diacetylbacillosaminyl-alpha1-diphospho-di-trans,octa-cis-undecaprenol <=> UDP + H+ + glucosaminyl-alpha1,3-N,N'-diacetylbacillosaminyl-alpha1-diphospho-di-trans,octa-cis-undecaprenol. EC 2.4.1.-; dG'0 -0.1 +/- 0.7 kcal/mol (eQuilibrator); MetaCyc RXN-13316
oligosaccharide transferase to O-glycosylate proteins (rxn23576): (galactosaminyl)2-N,N'-diacetylbacillosaminyl-alpha1-diphospho-di-trans,octa-cis-undecaprenol + Protein-L-serines <=> H+ + Bactoprenyl diphosphate + Protein-trisaccharide-L-ser. EC 2.4.1.-; MetaCyc RXN-13317; also called a [protein]-O-trisaccharide-L-serine synthase
oligosaccharide transferase to O-glycosylate proteins (rxn23577): glucosaminyl-alpha1,3-N,N'-diacetylbacillosaminyl-alpha1-diphospho-di-trans,octa-cis-undecaprenol + Protein-L-serines <=> H+ + Bactoprenyl diphosphate + Protein-disaccharide-L-ser. EC 2.4.1.-; MetaCyc RXN-13318; also called a [protein]-O-disaccharide-L-serine synthase
RXN-1802.c (rxn23734): 1F-beta-D-Fructosylsucrose <=> 6G-kestotriose. EC 2.4.1.-; dG'0 0.0 +/- 0.0 kcal/mol (eQuilibrator); MetaCyc RXN-1802
RXN-1802.v (rxn23735): 1F-beta-D-Fructosylsucrose <=> 6G-kestotriose. EC 2.4.1.-; dG'0 0.0 +/- 0.0 kcal/mol (eQuilibrator); MetaCyc RXN-1802; obsolete duplicate of rxn23734
RXN-4721.c (rxn23976): Zeatin + UDP-GLUCOSE <=> UDP + H+ + trans-zeatin-7-N-glucoside. EC 2.4.1.-; dG'0 -2.1 +/- 0.5 kcal/mol (eQuilibrator); MetaCyc RXN-4721
RXN-4721.c.metaexp.CPD-12575 (rxn23977): UDP-glucose + Zeatin <=> UDP + H+ + trans-zeatin-7-N-glucoside. EC 2.4.1.-; dG'0 -1.4 +/- 0.6 kcal/mol (eQuilibrator); MetaCyc RXN-4721
RXN-4722.c (rxn23978): Zeatin + UDP-GLUCOSE <=> UDP + H+ + trans-zeatin-9-N-glucoside. EC 2.4.1.-; dG'0 -2.1 +/- 0.5 kcal/mol (eQuilibrator); MetaCyc RXN-4722
RXN-4722.c.metaexp.CPD-12575 (rxn23979): UDP-glucose + Zeatin <=> UDP + H+ + trans-zeatin-9-N-glucoside. EC 2.4.1.-; dG'0 -1.4 +/- 0.6 kcal/mol (eQuilibrator); MetaCyc RXN-4722
RXN-4724.c (rxn23981): Dihydrozeatin + UDP-GLUCOSE <=> UDP + H+ + dihydrozeatin-7-N-glucose. EC 2.4.1.-; dG'0 -2.1 +/- 0.5 kcal/mol (eQuilibrator); MetaCyc RXN-4724
RXN-4724.c.metaexp.CPD-12575 (rxn23982): UDP-glucose + Dihydrozeatin <=> UDP + H+ + dihydrozeatin-7-N-glucose. EC 2.4.1.-; dG'0 -1.4 +/- 0.6 kcal/mol (eQuilibrator); MetaCyc RXN-4724
RXN-4725.c (rxn23983): Dihydrozeatin + UDP-GLUCOSE <=> UDP + H+ + dihydrozeatin-9-N-glucoside. EC 2.4.1.-; dG'0 -2.1 +/- 0.5 kcal/mol (eQuilibrator); MetaCyc RXN-4725
RXN-4725.c.metaexp.CPD-12575 (rxn23984): UDP-glucose + Dihydrozeatin <=> UDP + H+ + dihydrozeatin-9-N-glucoside. EC 2.4.1.-; dG'0 -1.4 +/- 0.6 kcal/mol (eQuilibrator); MetaCyc RXN-4725
RXN-4726.c (rxn23985): Dihydrozeatin + UDP-GLUCOSE <=> UDP + H+ + Dihydrozeatin-O-glucoside. EC 2.4.1.-; dG'0 -3.6 +/- 0.5 kcal/mol (eQuilibrator); MetaCyc RXN-4726
RXN-4727.c (rxn23986): N6-Dimethylallyladenine + UDP-GLUCOSE <=> UDP + H+ + isopentenyladenine-7-N-glucoside. EC 2.4.1.-; dG'0 -2.1 +/- 0.5 kcal/mol (eQuilibrator); MetaCyc RXN-4727
RXN-4727.c.metaexp.CPD-12575 (rxn23987): UDP-glucose + N6-Dimethylallyladenine <=> UDP + H+ + isopentenyladenine-7-N-glucoside. EC 2.4.1.-; dG'0 -1.4 +/- 0.6 kcal/mol (eQuilibrator); MetaCyc RXN-4727
RXN-4728.c (rxn23988): N6-Dimethylallyladenine + UDP-GLUCOSE <=> UDP + H+ + isopentenyladenine-9-N-glucoside. EC 2.4.1.-; dG'0 -2.1 +/- 0.5 kcal/mol (eQuilibrator); MetaCyc RXN-4728
RXN-4728.c.metaexp.CPD-12575 (rxn23989): UDP-glucose + N6-Dimethylallyladenine <=> UDP + H+ + isopentenyladenine-9-N-glucoside. EC 2.4.1.-; dG'0 -1.4 +/- 0.6 kcal/mol (eQuilibrator); MetaCyc RXN-4728
RXN-4729.c (rxn23990): N-Benzyladenine + UDP-GLUCOSE <=> UDP + H+ + benzyladenine-7-N-glucoside. EC 2.4.1.-; dG'0 -2.1 +/- 0.5 kcal/mol (eQuilibrator); MetaCyc RXN-4729
RXN-4729.c.metaexp.CPD-12575 (rxn23991): UDP-glucose + N-Benzyladenine <=> UDP + H+ + benzyladenine-7-N-glucoside. EC 2.4.1.-; dG'0 -1.4 +/- 0.6 kcal/mol (eQuilibrator); MetaCyc RXN-4729
RXN-4730.c (rxn23992): N-Benzyladenine + UDP-GLUCOSE <=> UDP + H+ + benzyladenine-9-N-glucoside. EC 2.4.1.-; dG'0 -2.1 +/- 0.5 kcal/mol (eQuilibrator); MetaCyc RXN-4730
RXN-4730.c.metaexp.CPD-12575 (rxn23993): UDP-glucose + N-Benzyladenine <=> UDP + H+ + benzyladenine-9-N-glucoside. EC 2.4.1.-; dG'0 -1.4 +/- 0.6 kcal/mol (eQuilibrator); MetaCyc RXN-4730
RXN-4731.c (rxn23994): Kinetin + UDP-GLUCOSE <=> UDP + H+ + kinetin-7-N-glucoside. EC 2.4.1.-; dG'0 -2.1 +/- 0.5 kcal/mol (eQuilibrator); MetaCyc RXN-4731
RXN-4731.c.metaexp.CPD-12575 (rxn23995): UDP-glucose + Kinetin <=> UDP + H+ + kinetin-7-N-glucoside. EC 2.4.1.-; dG'0 -1.4 +/- 0.6 kcal/mol (eQuilibrator); MetaCyc RXN-4731
RXN-4732.c (rxn23996): Kinetin + UDP-GLUCOSE <=> UDP + H+ + kinetin-9-N-glucoside. EC 2.4.1.-; dG'0 -2.1 +/- 0.5 kcal/mol (eQuilibrator); MetaCyc RXN-4732
RXN-4732.c.metaexp.CPD-12575 (rxn23997): UDP-glucose + Kinetin <=> UDP + H+ + kinetin-9-N-glucoside. EC 2.4.1.-; dG'0 -1.4 +/- 0.6 kcal/mol (eQuilibrator); MetaCyc RXN-4732
RXN-4733.c (rxn23998): cis-Zeatin + UDP-GLUCOSE <=> UDP + H+ + cis-zeatin-7-N-glucoside. EC 2.4.1.-; dG'0 -2.1 +/- 0.5 kcal/mol (eQuilibrator); MetaCyc RXN-4733
RXN-4733.c.metaexp.CPD-12575 (rxn23999): UDP-glucose + cis-Zeatin <=> UDP + H+ + cis-zeatin-7-N-glucoside. EC 2.4.1.-; dG'0 -1.4 +/- 0.6 kcal/mol (eQuilibrator); MetaCyc RXN-4733
RXN-4734.c (rxn24000): cis-Zeatin + UDP-GLUCOSE <=> UDP + H+ + cis-zeatin-9-N-glucoside. EC 2.4.1.-; dG'0 -2.1 +/- 0.5 kcal/mol (eQuilibrator); MetaCyc RXN-4734
RXN-4734.c.metaexp.CPD-12575 (rxn24001): UDP-glucose + cis-Zeatin <=> UDP + H+ + cis-zeatin-9-N-glucoside. EC 2.4.1.-; dG'0 -1.4 +/- 0.6 kcal/mol (eQuilibrator); MetaCyc RXN-4734